Automatic matches of the figure's words to Homo sapiens gene names (unchecked): ADAM17, IL1B, IL15RA

Caption: Interactions of ADAM17 with IL-6, IL-1β, and IL-15. ADAM17, through trans-signaling, cleaves the membrane interleukin-6 receptor (mIL-6R) to free a soluble molecule, which then associates with free IL-6 to constitute a signal-transducing receptor complex with gp130 and induce its dimerization. The dimerized gp130 leads to the activation of the JAK1/MAP kinase and PI3 kinase signaling and recruits the cytoplasmic transcription factors STAT1 and STAT3. Activation of gp130 also determines the phosphorylation and induction of the YAP pathway. The process of activation of ADAM17 is mediated by IL-1β that phosphorylates the cytoplasmic residue T735 and activates the p38 MAP kinase pathway. Interferons (IFNs) also upregulate cleavage of the cell surface IL-15Rα/IL-15 complex in an ADAM17-dependent manner, inducing the expression of inflammatory cytokines and subsequently an inflammatory status. ADAM17 (disintegrin and metalloprotease 17); gp130 (glycoprotein 130); IFNs (interferons); JAK1 (Janus kinase); MAPK (mitogen-activated protein kinase); IL-6 (interleukin 6); IL-1β (interleukin 1 beta); IL-15 (interleukin 15); STAT (signal transducer and activator of transcription); PI3K (phosphatidylinositol 3-kinase)
Paper: Updates on Inflammatory Molecular Pathways Mediated by ADAM17 in Autoimmunity. Margherita Sisto, et al. Cells. 2024 Dec;13(24). PMC11674862, F2
Pathway figure: Interactions of ADAM17 with IL-6, IL-1B, and IL-15
